References for The Golgi Apparatus Golgin (Golgin) Family (TC 9.B.392)
============================================================

Cao, H., X. Li, Z. Wang, M. Ding, Y. Sun, F. Dong, F. Chen, L. Liu, J. Doughty, Y. Li, and Y.X. Liu. (2015). Histone H2B Monoubiquitination Mediated by HISTONE MONOUBIQUITINATION1 and HISTONE MONOUBIQUITINATION2 Is Involved in Anther Development by Regulating Tapetum Degradation-Related Genes in Rice. Plant Physiol. 168: 1389-1405.
Diao, A., D. Rahman, D.J. Pappin, J. Lucocq, and M. Lowe. (2003). The coiled-coil membrane protein golgin-84 is a novel rab effector required for Golgi ribbon formation. J. Cell Biol. 160: 201-212.
Du, Y., W. He, C. Deng, X. Chen, L. Gou, F. Zhu, W. Guo, J. Zhang, and T. Wang. (2016). Flowering-Related RING Protein 1 (FRRP1) Regulates Flowering Time and Yield Potential by Affecting Histone H2B Monoubiquitination in Rice (Oryza Sativa). PLoS One 11: e0150458.
Kim, J.H., S.D. Lim, K.H. Jung, and C.S. Jang. (2023). Overexpression of a C3HC4-type E3-ubiquitin ligase contributes to salinity tolerance by modulating Na homeostasis in rice. Physiol Plant 175: e14075.
Kovacs, M.T., M. Vallette, P. Wiertsema, F. Dingli, D. Loew, G.P.F. Nader, M. Piel, and R. Ceccaldi. (2023). DNA damage induces nuclear envelope rupture through ATR-mediated phosphorylation of lamin A/C. Mol. Cell 83: 3659-3668.e10.
Malsam, J., A. Satoh, L. Pelletier, and G. Warren. (2005). Golgin tethers define subpopulations of COPI vesicles. Science 307: 1095-1098.
Shi, M., N. Zhou, M. Xiu, X. Li, F. Shan, W. Chen, W. Li, C.M. Chiang, X. Wu, Y. Zhang, A. Li, and J. Cao. (2024). Identification of host proteins that interact with African swine fever virus pE301R. Eng Microbiol 4: 100149.
Sun, X., H.C. Tie, B. Chen, and L. Lu. (2020). Glycans function as a Golgi export signal to promote the constitutive exocytic trafficking. J. Biol. Chem. 295: 14750-14762.
Vieira, V., C. Pain, S. Wojcik, T.S. Rossi, J. Denecke, A. Osterrieder, C. Hawes, and V. Kriechbaumer. (2020). Living on the edge: the role of Atgolgin-84A at the plant ER-Golgi interface. J Microsc. [Epub: Ahead of Print]